# LEPR (long)-SNX1A complex

Organism: Homo sapiens
Source: CORUM
Cell line: human SNX expressed in COS7 cells
Purification: coimmunoprecipitation
Reference: PMID 9819414

SNX1, SNX1A, SNX2, and SNX4 coimmunoprecipitated with the long form of the leptin receptor, but not with the short and medium isoforms. SNX3 was not found to associate with any of the receptors studied. SNX1A (457 aa) is a splice variant/isoform of SNX1 (522 aa); LEPR B is the long splice variant/isoform of LEPR:

Subunits (2):
- LEPR (leptin receptor): Leptin receptor
- SNX1 (sorting nexin 1): Sorting nexin-1

Synonyms: LEPR-B - SNX1A complex; LEPR (long isoform) - SNX1A complex
Functions: intracellular protein transport; receptor internalization; leptin-mediated signaling pathway; leptin receptor binding
